Organism: Homo sapiens
Source: miRTarBase
Content: experimentally tested microRNA to target interactions; genes are those of the organism named

Repressed targets with strong evidence (3):
- SNCA (synuclein alpha): Luciferase reporter assay, qRT-PCR, Western blot; PMID 23595248
- PCLO (piccolo presynaptic cytomatrix protein): Luciferase reporter assay, qRT-PCR, Western blot; PMID 23595248
- BSN (bassoon presynaptic cytomatrix protein): Luciferase reporter assay, qRT-PCR, Western blot; PMID 23595248

microRNA: mmu-miR-153-3p
